Relations of Homo sapiens THAP2 in Comparative Toxicogenomics Database, through Pathway Commons
Pathway Commons computed the links between genes from records about chemicals. Many just mean that two genes share a chemical or a treatment in the cited papers.

THAP2 has its expression controlled by NOG [PMID 27188386].
THAP2 is affected by (-)-epigallocatechin 3-gallate [PMID 35701726]; 17beta-estradiol [PMID 31614463]; 2,2',4,4'-Tetrabromodiphenyl ether [PMID 19095052]; N(alpha)-methyl-L-tryptophan [PMID 31054353]; acrylamide [PMID 32763439]; aflatoxin B1 [PMID 21641981, 27153756]; aristolochic acid A [PMID 33212167]; benzo[a]pyrene [PMID 20064835, 20106945, 21632981]; benzo[a]pyrene diol epoxide I [PMID 20382639]; butanal [PMID 26079696]; cisplatin [PMID 27392435]; clorgyline [PMID 19691856]; copper(II) sulfate [PMID 19549813]; dorsomorphin [PMID 27188386]; entinostat [PMID 26272509, 27188386]; formaldehyde [PMID 20655997]; methylisothiazolinone [PMID 31629900]; methylmercury chloride [PMID 28001369]; p-chloromercuribenzoic acid [PMID 26272509]; panobinostat [PMID 27188386]; quercetin [PMID 21632981]; quinolin-8-ol [PMID 21632981]; silicon dioxide [PMID 25895662]; succimer [PMID 26378955]; trichostatin A [PMID 24935251, 26272509, 27188386].
THAP2 is affected by urethane [PMID 28818685]; valproic acid [PMID 24383497, 24935251, 25192806, 25979313, 26272509, 27188386 and 2 more].